One subsystem of Ankrah2021 - Genome scale metabolic model of Drosophila gut microbe Acetobacter tropicalis (BioModels MODEL2002040004), a genome-scale metabolic model of Acetobacter tropicalis: 3 reactions and 2 genes.

1. Prephenate dehydrogenase, EC 1.3.1.12
   NAD+ + Prephenate → 3-(4-Hydroxyphenyl)pyruvate + CO2 + NADH  (cytoplasm)
   Genes: AtDm6_0581 or AtDm6_3565

2. Tyrosine transaminase, EC 2.6.1.5, 2.6.1.57
   3-(4-Hydroxyphenyl)pyruvate + L-Glutamate ⇌ 2-Oxoglutarate + L-Tyrosine  (cytoplasm)

3. Prephenate dehydrogenase  NADP, EC 1.3.1.12
   NADP+ + Prephenate → 3-(4-Hydroxyphenyl)pyruvate + CO2 + NADPH  (cytoplasm)
   Genes: AtDm6_0581 or AtDm6_3565

Subsystem: Tyrosine biosynthesis